dTDP-D-ravidosamine and dTDP-4-acetyl-D-ravidosamine biosynthesis (MetaCyc pathway)

6 reactions in ModelSEED biochemistry, ordered through shared intermediates.

1. H+ + Glucose-1-phosphate + TTP <=> PPi + dTDPglucose
  dTTP:alpha-D-glucose-1-phosphate thymidylyltransferase, rxn01675; EC 2.7.7.24; dG'0 0.2 +/- 0.0 kcal/mol (openTECR)
2. dTDPglucose => H2O + dTDP-4-oxo-6-deoxy-D-glucose
  dTDPglucose 4,6-hydro-lyase, rxn01997; EC 4.2.1.46; dG'0 -9.4 +/- 0.8 kcal/mol (eQuilibrator)
3. dTDP-4-oxo-6-deoxy-D-glucose <=> dTDP-3-dehydro-6-deoxy-alpha-D-galactopyranose
  dTDP-4-dehydro-6-deoxy-alpha-D-glucopyranose:dTDP-3-dehydro-6-deoxy-alpha-D-galactopyranose isomerase, rxn16742; EC 5.3.2.3; dG'0 -3.0 +/- 0.5 kcal/mol (eQuilibrator)
4. 2-Oxoglutarate + dTDP-3-amino-3,6-dideoxy-alpha-D-galactopyranose <=> L-Glutamate + dTDP-3-dehydro-6-deoxy-alpha-D-galactopyranose
  dTDP-3-amino-3,6-dideoxy-alpha-D-galactopyranose:2-oxoglutarate aminotransferase, rxn16665; EC 2.6.1.90; dG'0 -6.7 +/- 0.6 kcal/mol (eQuilibrator)
5. 2 S-Adenosyl-L-methionine + dTDP-3-amino-3,6-dideoxy-alpha-D-galactopyranose <=> 2 S-Adenosyl-homocysteine + 2 H+ + dTDP-3-dimethylamino-3,6-dideoxy-alpha-D-galactopyranose
  S-adenosyl-L-methionine:dTDP-3-amino-3,6-dideoxy-alpha-D-galactopyranose 3-N,N-dimethyltransferase, rxn16662; EC 2.1.1.236
6. Acetyl-CoA + dTDP-3-dimethylamino-3,6-dideoxy-alpha-D-galactopyranose <=> CoA + dTDP-4-acetyl-3-dimethylamino-3,6-dideoxy-alpha-D-galactopyranose
  unnamed reaction, rxn47759; dG'0 1.6 +/- 0.6 kcal/mol (eQuilibrator)

Classes: dTDP-sugar Biosynthesis; Sugar Nucleotide Biosynthesis; Sugar Biosynthesis; Carbohydrate Biosynthesis

Contains: dTDP-L-rhamnose biosynthesis